S100PBP (S100P binding protein)
Signalling relations curated in SPIKE. Organism: Homo sapiens.

- Upstream: MYC inhibits (-) S100PBP by transcription regulation. MYC putative target genes [Zeller 2006, PMID 17093053]